MNXR185909: reaction in the MetaNetX namespace

Reaction: hexadecanoyl-CoA + 2 FERROCYTOCHROME-B5 + O2 = (6Z)-hexadecenoyl-CoA + 2 FERRICYTOCHROME-B5 + 2 H2O
Not balanced or not checked.
Compounds:
- hexadecanoyl-CoA (MNXM1106160; chebi:57379), C37H62N7O17P3S, charge -4, SMILES CCCCCCCCCCCCCCCC(=O)SCCNC(=O)CCNC(=O)[C@H](O)C(C)(C)COP(=O)([O-])OP(=O)([O-])OC[C@H]1O[C@@H](N2C=NC3=C2N=CN=C3N)[C@H](O)[C@@H]1OP(=O)([O-])[O-]
- FERROCYTOCHROME-B5 (MNXM726613; seedM:cpd27031), C34H30FeN4O4*, charge -2, SMILES [*][Fe-2]123N4C5=CC6=C(C=C)C(C)=C(C=C7C(C)=C(CCC(=O)[O-])C(=[N+]71)[CH+]C1=C(CCC(=O)[O-])C(C)=C(C=C4C(C=C)=C5C)N12)N63
- O2 (MNXM735438; chebi:15379), O2, charge 0, SMILES O=O
- (6Z)-hexadecenoyl-CoA (MNXM146466; chebi:74339), C37H60N7O17P3S, charge -4, SMILES CCCCCCCCC/C=C\CCCCC(=O)SCCNC(=O)CCNC(=O)[C@H](O)C(C)(C)COP(=O)([O-])OP(=O)([O-])OC[C@H]1O[C@@H](N2C=NC3=C2N=CN=C3N)[C@H](O)[C@@H]1OP(=O)([O-])[O-]
- FERRICYTOCHROME-B5 (MNXM726595; seedM:cpd27029), C34H30FeN4O4*, charge -1, SMILES [*][Fe-]123N4C5=CC6=C(C=C)C(C)=C(C=C7C(C)=C(CCC(=O)[O-])C(=[N+]71)[CH+]C1=C(CCC(=O)[O-])C(C)=C(C=C4C(C=C)=C5C)N12)N63
- H2O (WATER; mnx:WATER), H2O, charge 0, SMILES [H]O[H]

The same reaction in each source database:
- ModelSEED rxn44736: O2 + 2 H+ + Palmitoyl-CoA + 2 FERROCYTOCHROME-B5 = 2 H2O + 2 FERRICYTOCHROME-B5 + (6Z)-hexadec-6-enoyl-CoA
